med12 (ZFIN:ZDB-GENE-060125-1)
GO-CAM causal activity model. Organism: Danio rerio.

Annotated activities:
- med12 has DNA-binding transcription factor activity [genetic interaction: PMID 18394596]
- med12 has chromatin loop anchoring activity [mutant phenotype: PMID 25255084]
- med12 acts causally upstream of or within ear development [mutant phenotype: PMID 9007241]
- med12 acts causally upstream of or within kidney development [mutant phenotype: PMID 16344459]
- med12 acts causally upstream of or within central nervous system neuron development [mutant phenotype: PMID 10191060]
- med12 acts causally upstream of or within embryonic neurocranium morphogenesis [mutant phenotype: PMID 16712834]
- med12 acts causally upstream of or within midbrain development [mutant phenotype: PMID 16344459]
- med12 acts causally upstream of or within forebrain development [mutant phenotype: PMID 16344459]
- med12 acts causally upstream of or within heart development [mutant phenotype: PMID 9007241]
- med12 acts causally upstream of or within positive regulation of DNA-templated transcription [genetic interaction: PMID 18394596]
- med12 acts causally upstream of or within pineal gland development [mutant phenotype: PMID 24184636]
- med12 acts causally upstream of or within iridophore differentiation [mutant phenotype: PMID 16712834]
- med12 acts causally upstream of or within rhombomere boundary formation [mutant phenotype: PMID 21533047]
- med12 acts causally upstream of or within embryonic pectoral fin morphogenesis [mutant phenotype: PMID 16712834]
- med12 acts causally upstream of or within habenula development [mutant phenotype: PMID 24184636]
- med12 acts causally upstream of or within neural crest cell development [mutant phenotype: PMID 16712834]
- med12 acts causally upstream of or within neuron differentiation [mutant phenotype: PMID 17088561]
- med12 acts causally upstream of or within embryonic viscerocranium morphogenesis [mutant phenotype: PMID 16344459]
- med12 acts causally upstream of or within regulation of myeloid leukocyte differentiation [mutant phenotype: PMID 21901140]
- med12 acts causally upstream of or within ventricular system development [mutant phenotype: PMID 9007241]
- med12 acts causally upstream of or within endoderm development [genetic interaction: PMID 18394596]
- med12 has promoter-enhancer loop anchoring activity [genetic interaction: PMID 25255084]